Drug group: Inotersen
KEGG drug group DG02693

[Members]
D10940  Inotersen (USAN/INN)
D10941  Inotersen sodium (USAN)

[Comment]
ATC code: N07XX15
